Organism: Escherichia coli K-12
EC: 2.4.2.22
Copies in the complex: 4

Function
Involved in nucleoside metabolic process. Acts on guanine, xanthine and to a lesser extent hypoxanthine.

Reactions catalysed
Hypoxanthine + Phosphoribosyl pyrophosphate => Inosinic acid + Pyrophosphate
Guanine + Phosphoribosyl pyrophosphate => Pyrophosphate + Guanosine monophosphate
Xanthine + Phosphoribosyl pyrophosphate => Xanthylic acid + diphosphate

Enzyme or complex: xanthine-guanine phosphoribosyltransferase (Xanthine phosphoribosyltransferase, gpt, UniProt P0A9M5)